Pathway figure: Illustration of tomatine-containing mRNA vaccines against tumors and infectious diseases
Paper: Tomatine as a versatile adjuvant boosts mRNA vaccine responses. Wen Xiao, et al. Mater Today Bio. 2025 Dec;35(NA). PMC12517100, S1
Candidate Homo sapiens genes, from OCR of the figure and alias matching: DHX29, IRF7, NOD1, HLA-C, CD86, CD80, CD4, PSMA1, PSMA2, PSMA3, PSMA4, PSMA5, PSMA6, PSMA7, PSMA8, PSMB1, PSMB10, PSMB2, PSMB3, PSMB4, PSMB5, PSMB6, PSMB7, PSMB8, PSMB9, PSMC1, PSMC2, PSMC3, PSMC4, PSMC5, PSMC6, PSMD1, PSMD10, PSMD11, PSMD12, PSMD13, PSMD14, PSMD2, PSMD3, PSMD4, PSMD5, PSMD6, PSMD7, PSMD8, PSMD9, PSME1, PSME2, PSME3, PSMF1, SEM1, USP5, CD8A, CD8B

Caption: Illustration of tomatine-containing mRNA vaccines against tumors and infectious diseases. Tomatine-based mRNA nano-vaccines were developed by simultaneously encapsulating tomatine and mRNA into two different types of nanocarriers including liposomes (T-LPX) and lipid nanoparticles (T-LNP). T-LPX and T-LNP exhibited superior efficacy owing to the significant enhancement of mRNA-encoded antigen expression and immunogenicity. 1) Tomatine regulated the entry of nano-vaccines into dendritic cells (DCs) mainly through the caveolin-mediated endocytosis. This bypassed lysosome-related degradation of mRNA, facilitating mRNA to reach the cytoplasm for translation. Moreover, tomatine remarkably enhanced mRNA translation by upregulating the mRNA translation initiation regulator (DExH-box helicase 29, DHX29), thereby promoting protein expression and antigen presentation. 2) Tomatine activated the nucleotide-binding oligomerization domain (NOD)-like receptor pathway to trigger the innate immune response, thereby promoting IFN-γ secretion and DCs maturation. Collectively, these processes significantly boosted the vaccine’s immunogenicity, hence achieving powerful immune responses against tumors and infectious diseases
